# Atilmotin (USAN/INN)
KEGG drug D03216

Properties:
Formula: C86H135N20O19
Exact mass: 1752.0212
Mol weight: 1753.11

Efficacy:
Prokinetic, Motilin receptor agonist

Targets:
MLNR

Pathways of the targets:
Neuroactive ligand-receptor interaction (hsa04080)

Classification:
Target-based classification of drugs > G Protein-coupled receptors > Rhodopsin family > Motilin > MLNR

Comment:
Intended for use in the stimulation of gastrointestinal motility

Cross-references:
CAS: 533927-56-9
PubChem: 17397369
